EC 6.3.1.2: glutamine synthetase (BRENDA) (part 7 of 15)
Reaction: ATP + L-glutamate + NH3 = ADP + phosphate + L-glutamine

Protein in Oryza sativa Japonica Group: GLN1-2 (P14654), GLN1-1 (P14656) (GLN1-2 (P14654): isoenzyme OsGLN1,2; GLN1-1 (P14656): isoenzyme OsGLN1,1) [Ishiyama 2004b]; GLN1-2 (P14654), GLN1-1 (P14656), GLN1-3 (Q4W8D0) (GLN1-2 (P14654): OsGS1;2; gene OsGS1;2; GLN1-1 (P14656): OsGS1;1; gene OsGS1;1; GLN1-3 (Q4W8D0): OsGS1;3; gene OsGS1;3) [Funayama 2013]; GLN1-1 (P14656) (OsGS1;1; var. indica, drought-sensitive IR-64 cultivar and drought-tolerant Khitish cultivar, gene OsGS1;1) [Singh 2013]
Natural substrates and products in Oryza sativa Japonica Group: ATP + L-Glu + NH4+ -> ADP + phosphate + L-Gln (serves for assimilation of ammonium in rice root, and ameliorates the toxic effect of ammonium excess) [Ishiyama 2004b]; ATP + L-glutamate + NH4+ -> ADP + phosphate + L-glutamine (serves for assimilation of ammonium in rice root, and ameliorates the toxic effect of ammonium excess) [Ishiyama 2004b]; ATP + L-glutamate + NH3 -> ADP + phosphate + L-glutamine [Funayama 2013, Singh 2013]
Substrates and products in Oryza sativa Japonica Group: ATP + L-Glu + NH4+ -> ADP + phosphate + L-Gln [Ishiyama 2004b]; ATP + L-glutamate + NH4+ -> ADP + phosphate + L-glutamine [Ishiyama 2004b]; hydroxylamine + L-glutamine + ATP -> L-gamma-glutamyl-hydroxamate + ammonia + ADP (gamma-glutamylhydroxamate synthetase activity) [Singh 2013]
Cofactors in Oryza sativa Japonica Group: ATP [Funayama 2013, Singh 2013]
Metals and ions in Oryza sativa Japonica Group: Mg2+ (required) [Singh 2013]
Inhibitors (-) in Oryza sativa Japonica Group: methionine sulfoximine [Funayama 2013]
KM in Oryza sativa Japonica Group: 0.027 mM for NH4+ (30°C, isoenzyme OsGLN1,1) [Ishiyama 2004b]; 0.073 mM for NH4+ (30°C, isoenzyme OsGLN1,2) [Ishiyama 2004b]; 0.45 mM for ATP (30°C, isoenzyme OsGLN1,1) [Ishiyama 2004b]; 0.53 mM for ATP (30°C, isoenzyme OsGLN1,2) [Ishiyama 2004b]; 1.9 mM for L-glutamate (30°C, isoenzyme OsGLN1,1) [Ishiyama 2004b]; 2.1 mM for L-Glu (30°C, isoenzyme OsGLN1,2) [Ishiyama 2004b]
Specific activity in Oryza sativa Japonica Group: total GS, GS1 and GS2 activities in leaf, stem and root of rice in cultivars IR-64 and Khitish seedlings at various stages of water deprivation, overview [Singh 2013]
Function in Oryza sativa Japonica Group: malfunction (OsGS1;2 homozygously inserted mutants show severe reduction in active tiller number and hence panicle number at harvest. The mutants show marked reductions in contents of glutamine, glutamate, asparagine and aspartate, but an increase in free ammonium ions compared to the wild-type) [Funayama 2013]; physiological function (isozyme OsGS1;1 in the roots is unable to compensate for isozyme OsGS1;2 functions) [Funayama 2013]; physiological function (isozyme OsGS1;2 is important in the primary assimilation of ammonium ions taken up by rice roots. Isozyme OsGS1;1 is unable to compensate for isozyme OsGS1;2 functions in roots) [Funayama 2013]; physiological function (the enzyme catalyzes the ATP-dependent assimilation of ammonium into glutamate to yield glutamine, which is then used for the biosynthesis of essentially all nitrogenous compounds. Gene OsGS1;1 expression is differently regulated by drought stresss in the two rice Oryza sativa varieties, effect of water deprivation varies with variety, degree and duration of stress) [Singh 2013]
Expression in Oryza sativa Japonica Group: down-regulated (under drought stress, total GS activity in root and leaf decreases significantly in IR-64 seedlings in comparison to Khitish seedlings. The reduced GS activity in IR-64 leaf is mainly due to decrease in isozyme GS2 activity) [Singh 2013]; total enzyme activity in stem of both the varieties is insensitive to drought [Singh 2013]; up-regulated (gene GS1 transcript and polypeptide accumulate in leaf during drought, but GS1 activity is maintained at a constant level) [Singh 2013]
Localisation in Oryza sativa Japonica Group: cytosol [Funayama 2013]; cytosol (isozyme OsGS1;1) [Singh 2013]
Source tissue in Oryza sativa Japonica Group: epidermis (OsGLN1,1, under nitrogen-limited condition) [Ishiyama 2004b]; epidermis (OsGLN1,2, under nitrogen-sufficient condition) [Ishiyama 2004b]; exodermis (OsGLN1,1, under nitrogen-limited condition) [Ishiyama 2004b]; exodermis (OsGLN1,2, under nitrogen-sufficient condition) [Ishiyama 2004b]; root (OsGLN1,1 is expressed in epidermis and exodermis under nitrogen-limited condition. Within the central cylinder of the elongating zone the enzyme is induced by ammonium) [Ishiyama 2004b]; root (OsGLN1,2 is expressed in epidermis and exodermis under nitrogen-sufficient condition. Within the central cylinder of the elongating zone the enzyme is induced by ammonium) [Ishiyama 2004b]; root [Funayama 2013, Singh 2013]; root (OsGS1;2 gene is mainly expressed in surface cells of roots) [Funayama 2013]; leaf [Singh 2013]; mRNA and protein contents of GS isoforms, overview [Singh 2013]; seedling [Singh 2013]; stem [Singh 2013]
Variants in Oryza sativa Japonica Group: generation of knockout mutants by the insertion of an endogenous retrotransposon Tos17 into exon 2 of OsGS1;2 [Funayama 2013]
pH optimum in Oryza sativa Japonica Group: 7.5 (assay at) [Singh 2013]
Temperature optimum in Oryza sativa Japonica Group: 37 °C (assay at) [Singh 2013]
Cloning in Oryza sativa Japonica Group: expression in Escherichia coli, isoenzyme OsGLN1,1 [Ishiyama 2004b]; expression in Escherichia coli, isoenzyme OsGLN1,2 [Ishiyama 2004b]; gene OsGS1;1 [Funayama 2013]; gene OsGS1;2 [Funayama 2013]; gene OsGS1;3 [Funayama 2013]
Purification in Oryza sativa Japonica Group: isoenzyme OsGLN1,1 [Ishiyama 2004b]; isoenzyme OsGLN1,2 [Ishiyama 2004b]
Names used in Oryza sativa Japonica Group: OsGLN1,1 [Ishiyama 2004b]; OsGLN1,2 [Ishiyama 2004b]; Glutamine synthetase [Funayama 2013]

Protein in Phaseolus vulgaris: studied in [Bennett 1990, Clemente 1999a, Clemente 1999b]; P04771 [Llorca 2006]
Natural substrates and products in Phaseolus vulgaris: ATP + glutamate + NH4+ <=> ADP + phosphate + L-glutamine (central enzyme of nitrogen metabolism, assimilation of ammonia) [Clemente 1999a]; ATP + glutamate + NH4+ <=> ADP + phosphate + L-glutamine (central enzyme of nitrogen metabolism, ammonia assimilation) [Clemente 1999b]
Substrates and products in Phaseolus vulgaris: ATP + L-Glu + NH4+ -> ADP + phosphate + L-Gln [Bennett 1990]; ATP + glutamate + NH4+ <=> ADP + phosphate + L-glutamine [Clemente 1999a, Clemente 1999b]; ATP + L-Glu + NH4+ => ADP + phosphate + L-Gln [Llorca 2006]
Inhibitors (-) in Phaseolus vulgaris: 2-mercaptoethanol (no inhibition of wild type enzyme, inhibits activity of D56A and D56E mutant enzymes) [Clemente 1999a]; cysteine (no inhibition of wild type enzyme, inhibits activity of D56A and D56E mutant enzymes) [Clemente 1999a]; dithioerythritol (no inhibition of wild type enzyme, inhibits activity of D56A and D56E mutant enzymes) [Clemente 1999a]; p-hydroxymercuribenzoate (complete inhibition of wild type and D56A mutant, 40% inhibition of D56E at 1 mM) [Clemente 1999a]; L-methionine sulfoximine (forward reaction: complete inhibition of wild type enzyme, only slight inhibition of mutant enzyme, reverse reaction: slight inhibition of mutant and wild-type enzyme) [Clemente 1999b]; methionine sulfoximine [Llorca 2006]
KM in Phaseolus vulgaris: 0.013 mM for NH4+ (D56E mutant enzyme, pH 7.5, 37°C) [Clemente 1999a]; 0.02 mM for NH4+ (D56A mutant enzyme, pH 7.5, 37°C) [Clemente 1999a]; 0.025 mM for NH4+ (wild type enzyme, pH 7.5, 37°C) [Clemente 1999a]; 0.3 mM for ATP (wild type enzyme, pH 7.5, 37°C) [Clemente 1999a]; 1 mM for ATP (D56E mutant enzyme, pH 7.5, 37°C) [Clemente 1999a]; 1.6 mM for ATP (D56A mutant enzyme, pH 7.5, 37°C) [Clemente 1999a]; 7 mM for L-glutamate (wild type enzyme, pH 7.5, 37°C) [Clemente 1999a]; 18 mM for L-glutamate (D56E mutant enzyme, pH 7.5, 37°C) [Clemente 1999a]; 38 mM for L-glutamate (D56A mutant enzyme, pH 7.5, 37°C) [Clemente 1999a]; 0.3 mM for ATP (wild-type and mutant enzyme, pH 7.5, 37°C) [Clemente 1999b]; 2 mM for L-glutamate (mutant enzyme, pH 7.5, 37°C) [Clemente 1999b]; 7 mM for L-glutamate (wild-type enzyme, pH 7.5, 37°C) [Clemente 1999b]
Variants in Phaseolus vulgaris: D56A (complete loss of activity in reverse reaction, 83% of wild-type activity in forward reaction, salting out at much higher ammonium sulfate concentrations than wild type enzyme) [Clemente 1999a]; D56E (complete loss of activity in reverse reaction, 65% of wild-type activity in forward reaction, salting out properties only slightly affected) [Clemente 1999a]; E297A (Km for ammonium strongly increased, minor effects on activity in forward reaction, reverse reaction activity strongly decreased, strong effect on binding behavior to a 2',5'-ADP-sepharose) [Clemente 1999b]
Subunits in Phaseolus vulgaris: octamer (8 * 43000, subunits by SDS-PAGE, native mass by gel filtration) [Clemente 1999a, Clemente 1999b]; tetramer (4 * 43000, minor peak in gel filtration with a mass of 190000 detected for both mutant enzymes) [Clemente 1999a]; octamer (8 * 42400, SDS-PAGE) [Llorca 2006]; octamer (8 * 43000, gel filtration) [Llorca 2006]
Molecular weight in Phaseolus vulgaris: 43000 Da (SDS-PAGE) [Clemente 1999a, Clemente 1999b]; 350000 Da (gel filtration) [Clemente 1999a, Clemente 1999b]; 42400 Da (SDS-PAGE) [Llorca 2006]; 43000 Da (8 * 43000, gel filtration) [Llorca 2006]; 344000 Da (gel filtration) [Llorca 2006]
pH optimum in Phaseolus vulgaris: 7.5 (forward reaction, wild-type and mutant enzymes) [Clemente 1999a]; 7.5 (wild-type and mutant enzyme, forward and reverse reaction) [Clemente 1999b]
Temperature optimum in Phaseolus vulgaris: 37 °C (forward reaction, wild-type and mutant enzymes) [Clemente 1999a]; 37 °C (forward reaction of wild-type and mutant enzyme, reverse reaction of wild-type enzyme) [Clemente 1999b]; 45 °C (reverse reaction of mutant enzyme) [Clemente 1999b]
Cloning in Phaseolus vulgaris: three cDNA clones encoding the closely related glutamine synthetase alpha, beta and gamma polypeptides of Phaseolus vulgaris expressed in Escherichia coli [Bennett 1990]; mutant and native enzymes expressed in Escherichia coli [Clemente 1999a]; expressed in Escherichia coli ET8894 [Clemente 1999b]; expressed in Escherichia coli strain SG13009 [Llorca 2006]
Purification in Phaseolus vulgaris: recombinant enzymes [Clemente 1999a]; recombinant mutant and wild-type enzyme [Clemente 1999b]; Sephacryl S-300 HR gel filtration [Llorca 2006]
Names used in Phaseolus vulgaris: glutamine synthetase type II [Llorca 2006]; GS-II [Llorca 2006]

Protein in Oryza sativa: studied in [Berlicki 2008, Kusano 2011]; GLN2 (P14655) (var. indica, drought-sensitive IR-64 cultivar and drought-tolerant Khitish cultivar, gene OsGS1;2; GLN2 (P14655): OsGS2; var. indica, drought-sensitive IR-64 cultivar and drought-tolerant Khitish cultivar, gene OsGS2) [Singh 2013]
Reaction and mechanism in Oryza sativa: ATP + L-glutamate + NH3 = ADP + phosphate + L-glutamine (reaction mechanism) [Berlicki 2008]
Natural substrates and products in Oryza sativa: ATP + L-glutamate + NH3 -> ADP + phosphate + L-glutamine [Berlicki 2008, Singh 2013]
Substrates and products in Oryza sativa: ATP + L-glutamate + NH3 -> ADP + phosphate + L-glutamine (a two-step reaction with phosphorylation of L-glutamate by ATP to give gamma-glutamyl phosphate followed by addition of ammonia and release of phosphate resulting in L-glutamine, phosphate and ADP) [Berlicki 2008]; structure-activity relationship, overview [Berlicki 2008]; hydroxylamine + L-glutamine + ATP -> L-gamma-glutamyl-hydroxamate + ammonia + ADP (gamma-glutamylhydroxamate synthetase activity) [Singh 2013]
Cofactors in Oryza sativa: ATP [Berlicki 2008, Singh 2013]
Metals and ions in Oryza sativa: Mg2+ [Berlicki 2008]; Mg2+ (required) [Singh 2013]
Inhibitors (-) in Oryza sativa: ([[2-(4-hydroxyphenyl)ethyl]amino]methanediyl)bis(phosphonic acid) [Berlicki 2008]; 2-[(diphosphonomethyl)amino]pyridine-3-carboxylic acid [Berlicki 2008]; 3-[(diphosphonomethyl)amino]benzoic acid [Berlicki 2008]; D,L-phosphinothricin [Berlicki 2008]; structure-activity relationships and inhibitor design, overview [Berlicki 2008]; [(cyclohexylamino)methanediyl]bis(phosphonic acid) [Berlicki 2008]; [(pyridin-2-ylamino)methanediyl]bis(phosphonic acid) [Berlicki 2008]; [[(3,5-dichlorophenyl)amino]methanediyl]bis(phosphonic acid) [Berlicki 2008]; [[(3-nitrophenyl)amino]methanediyl]bis(phosphonic acid) [Berlicki 2008]; [[(4-methylphenyl)amino]methanediyl]bis(phosphonic acid) [Berlicki 2008]; [[(5-chloropyridin-2-yl)amino]methanediyl]bis(phosphonic acid) [Berlicki 2008]; [[(pyridin-2-ylmethyl)amino]methanediyl]bis(phosphonic acid) [Berlicki 2008]
Ki in Oryza sativa: 0.033 mM for [[(3,5-dichlorophenyl)amino]methanediyl]bis(phosphonic acid) [Berlicki 2008]; 0.033 mM for D,L-phosphinothricin [Berlicki 2008]; 0.064 mM for [[(pyridin-2-ylmethyl)amino]methanediyl]bis(phosphonic acid) [Berlicki 2008]; 0.069 mM for [[(5-chloropyridin-2-yl)amino]methanediyl]bis(phosphonic acid) [Berlicki 2008]; 0.17 mM for [[(4-methylphenyl)amino]methanediyl]bis(phosphonic acid) [Berlicki 2008]; 0.243 mM for [(pyridin-2-ylamino)methanediyl]bis(phosphonic acid) [Berlicki 2008]; 0.334 mM for 2-[(diphosphonomethyl)amino]pyridine-3-carboxylic acid [Berlicki 2008]; 0.738 mM for [[(3-nitrophenyl)amino]methanediyl]bis(phosphonic acid) [Berlicki 2008]; 1.1 mM for [(cyclohexylamino)methanediyl]bis(phosphonic acid) [Berlicki 2008]; 1.8 mM for 3-[(diphosphonomethyl)amino]benzoic acid [Berlicki 2008]; 4.47 mM for ([[2-(4-hydroxyphenyl)ethyl]amino]methanediyl)bis(phosphonic acid) [Berlicki 2008]
Specific activity in Oryza sativa: total GS, GS1 and GS2 activities in leaf, stem and root of rice in cultivars IR-64 and Khitish seedlings at various stages of water deprivation, overview [Singh 2013]
Function in Oryza sativa: physiological function (rice mutant lacking OsGS1-1 exhibits severe retardation of shoot growth in the presence of ammonium compared with the wild-type. Overaccumulation of free ammonium in the leaf sheath and roots of the mutant indicates the importance of OsGS1-1 for ammonium assimilation in both organs. The mutant line displays an imbalance in levels of sugars, amino acids and metabolites in the tricarboxylic acid cycle, and overaccumulation of secondary metabolites, particularly in the roots under a continuous supply of ammonium. Presence of mutant-specific networks between tryptamine andother primary metabolites in the roots) [Kusano 2011]; physiological function (the enzyme catalyzes the ATP-dependent assimilation of ammonium into glutamate to yield glutamine, which is then used for the biosynthesis of essentially all nitrogenous compounds. Effect of water deprivation varies with variety, degree and duration of stress) [Singh 2013]
Expression in Oryza sativa: down-regulated (under drought stress, total GS activity in root and leaf decreases significantly in IR-64 seedlings in comparison to Khitish seedlings. The reduced GS activity in IR-64 leaf is mainly due to decrease in isozyme GS2 activity, which correlates with decrease in corresponding transcript and polypeptide contents) [Singh 2013]; total enzyme activity in stem of both the varieties is insensitive to drought [Singh 2013]; up-regulated (gene GS1 transcript and polypeptide accumulate in leaf during drought, but GS1 activity is maintained at a constant level) [Singh 2013]
Localisation in Oryza sativa: chloroplast (isozyme GS2) [Singh 2013]; cytosol (isozyme OsGS1;2) [Singh 2013]
Source tissue in Oryza sativa: leaf [Singh 2013]; mRNA and protein contents of GS isoforms, overview [Singh 2013]; root [Singh 2013]; seedling [Singh 2013]; stem [Singh 2013]
Subunits in Oryza sativa: dodecamer [Berlicki 2008]
pH optimum in Oryza sativa: 7.5 (assay at) [Singh 2013]
Temperature optimum in Oryza sativa: 37 °C (assay at) [Singh 2013]
Names used in Oryza sativa: Glutamine synthetase [Berlicki 2008]; GS1-1 [Kusano 2011]

Protein in Prevotella ruminicola: genes GSI, GSIII-1, and GSIII-2 [Kim 2012]
Natural substrates and products in Prevotella ruminicola: ATP + L-glutamate + NH3 -> ADP + phosphate + L-glutamine [Kim 2012]
Substrates and products in Prevotella ruminicola: ATP + L-glutamate + NH3 -> ADP + phosphate + L-glutamine (GSIII-1, and GSIII-2, no activity of GSI) [Kim 2012]; hydroxylamine + L-glutamine + ATP <=> L-gamma-glutamyl-hydroxamate + ammonia + ADP (gamma-glutamylhydroxamate synthetase activity, GSI, GSIII-1, and GSIII-2) [Kim 2012]; the isozymes show glutamine gamma-transferase activity, overview. Activities of the isozymes catalyzing ATP hydrolysis, overview. GSI has an about 100fold lower ATPase activity compared to ATPase activities of GSIII-1 and -2 [Kim 2012]
Cofactors in Prevotella ruminicola: ADP [Kim 2012]; ATP [Kim 2012]
Metals and ions in Prevotella ruminicola: Mn2+ (required, optimal concentrations of Mn2+ ions for GSI, GSIII-1, and GSIII-2 activities are 0.25, 0.5, and 1 mM, respectively) [Kim 2012]; Mg2+, Cu2+, Co2+, or Ca2+ cannot substitute for Mn2+ [Kim 2012]
Activators (+) in Prevotella ruminicola: potassium arsenate (activates the gamma-glutamylhydroxamate synthetase activity) [Kim 2012]
KM in Prevotella ruminicola: 0.06 mM for ATP (isozyme GSIII-1, pH 6.0, 37°C, gamma-glutamylhydroxamate synthetase activity) [Kim 2012]; 0.07 mM for ATP (isozyme GSIII-2, pH 6.0, 37°C, gamma-glutamylhydroxamate synthetase activity) [Kim 2012]; 0.43 mM for NH3 (isozyme GSIII-2, pH 7.5, 37°C, glutamine synthetase activity) [Kim 2012]; 0.45 mM for ATP (isozyme GSI, pH 6.0, 37°C, gamma-glutamylhydroxamate synthetase activity) [Kim 2012]; 0.48 mM for NH3 (isozyme GSIII-1, pH 7.5, 37°C, glutamine synthetase activity) [Kim 2012]; 0.62 mM for L-glutamine (isozyme GSIII-2, pH 6.0, 37°C, gamma-glutamylhydroxamate synthetase activity) [Kim 2012]; 1.04 mM for hydroxylamine (isozyme GSIII-1, pH 6.0, 37°C, gamma-glutamylhydroxamate synthetase activity) [Kim 2012]; 1.3 mM for L-glutamine (isozyme GSIII-1, pH 6.0, 37°C, gamma-glutamylhydroxamate synthetase activity) [Kim 2012]; 1.7-2 mM for L-glutamate (isozyme GSIII-2, pH 7.5, 37°C, glutamine synthetase activity) [Kim 2012]; 1.91 mM for ATP (isozyme GSIII-1, pH 7.5, 37°C, glutamine synthetase activity) [Kim 2012]; 1.92 mM for hydroxylamine (isozyme GSIII-2, pH 6.0, 37°C, gamma-glutamylhydroxamate synthetase activity) [Kim 2012]; 1.93 mM for L-glutamine (isozyme GSI, pH 6.0, 37°C, gamma-glutamylhydroxamate synthetase activity) [Kim 2012]; 2.65 mM for ATP (isozyme GSIII-2, pH 7.5, 37°C, glutamine synthetase activity) [Kim 2012]; 2.7 mM for hydroxylamine (isozyme GSI, pH 6.0, 37°C, gamma-glutamylhydroxamate synthetase activity) [Kim 2012]; 8.58 mM for L-glutamate (isozyme GSIII-1, pH 7.5, 37°C, glutamine synthetase activity) [Kim 2012]
Function in Prevotella ruminicola: physiological function (glutamine synthetase plays a particularly important role in nitrogen metabolism and is the principal source of N for protein and nucleic acid synthesis) [Kim 2012]
Expression in Prevotella ruminicola: up-regulated (isozyme GSIII-2 is significantly induced by high concentrations of ammonia with increases in measured glutamine synthetase activity) [Kim 2012]
Localisation in Prevotella ruminicola: cytoplasm [Kim 2012]
Subunits in Prevotella ruminicola: x * 56000, recombinant isozyme GSI [Kim 2012]; dimer (2 * 83000, recombinant isozyme GSIII-1, SDS-PAGE) [Kim 2012]; dodecamer (12 * 83000, recombinant isozyme GSIII-1, SDS-PAGE) [Kim 2012]; trimer (3 * 83000, recombinant isozyme GSIII-2, SDS-PAGE) [Kim 2012]
Molecular weight in Prevotella ruminicola: 56000 Da (x * 56000, recombinant isozyme GSI) [Kim 2012]; 83000 Da (12 * 83000, recombinant isozyme GSIII-1, SDS-PAGE) [Kim 2012]; 83000 Da (2 * 83000, recombinant isozyme GSIII-1, SDS-PAGE) [Kim 2012]; 83000 Da (3 * 83000, recombinant isozyme GSIII-2, SDS-PAGE) [Kim 2012]
pH optimum in Prevotella ruminicola: 5.6 (isozyme GSI, gamma-glutamylhydroxamate synthetase activity) [Kim 2012]; 6 (isozymes GSIII-1 and GSIII-2, gamma-glutamylhydroxamate synthetase activity) [Kim 2012]; 6.8-7 (GSIII-1 and GSIII-2 glutamine synthetase activity) [Kim 2012]
pH range in Prevotella ruminicola: 5.2-5.6 (little activity of GSI below pH 5.2 and above pH 5.6, gamma-glutamylhydroxamate synthetase activity) [Kim 2012]; 5.6-7.2 (activity range, GSIII-1 and GSIII-2, gamma-glutamylhydroxamate synthetase activity) [Kim 2012]
Temperature optimum in Prevotella ruminicola: 35 °C (isozyme GSI, gamma-glutamylhydroxamate synthetase activity) [Kim 2012]; 37 °C (isozymes GSIII-1 and GSIII-2, gamma-glutamylhydroxamate synthetase activity) [Kim 2012]; 50-60 °C (GSIII-1 and GSIII-2 glutamine synthetase activity) [Kim 2012]
Temperature range in Prevotella ruminicola: 30-50 °C (the enzyme activity is drastically decreased above 50°C, gamma-glutamylhydroxamate synthetase activity) [Kim 2012]
Cloning in Prevotella ruminicola: genes GSI, GSIII-1, and GSIII-2, sequence comparisons and phylogenetic analysis, recombinant expression of His-tagged enzymes in Escherichia coli strain BL21 CodonPlus (DE3) RIL [Kim 2012]
Purification in Prevotella ruminicola: recombinant HIs-tagged isozymes GSI, GSIII-1, and GSIII-2 from Escherichia coli strain BL21 CodonPlus (DE3) RIL by nickel affinity chromatograaphy [Kim 2012]
Names used in Prevotella ruminicola: gamma-glutamyl transferase [Kim 2012]; gamma-glutamylhydroxamate synthetase [Kim 2012]; Glutamine synthetase [Kim 2012]

Protein in Ovis aries: studied in [Rowe 1985, Meister 1985, Goerg 2007, Berlicki 2008, Fernandes 2011]
Reaction and mechanism in Ovis aries: ATP + L-glutamate + NH3 = ADP + phosphate + L-glutamine (reaction mechanism) [Berlicki 2008]
Natural substrates and products in Ovis aries: ATP + L-glutamate + NH3 -> ADP + phosphate + L-glutamine [Berlicki 2008]
Substrates and products in Ovis aries: ATP + L-Glu + hydroxylamine -> ADP + phosphate + gamma-glutamyl hydroxamate [Rowe 1985]; ATP + L-Glu + NH4+ -> ADP + phosphate + L-Gln [Rowe 1985, Goerg 2007]; ATP + L-Glu + NH4+ -> ADP + phosphate + L-Gln (enzyme can bind 8 M of ATP per mol of enzyme) [Meister 1985]; Gln + hydroxylamine + ADP -> gamma-Glutamylhydroxamate + NH4+ + ? [Meister 1985]; ATP + L-glutamate + NH3 -> ADP + phosphate + L-glutamine (a two-step reaction with phosphorylation of L-glutamate by ATP to give gamma-glutamyl phosphate followed by addition of ammonia and release of phosphate resulting in L-glutamine, phosphate and ADP) [Berlicki 2008]; structure-activity relationship, overview [Berlicki 2008]
Cofactors in Ovis aries: ATP [Berlicki 2008]
Metals and ions in Ovis aries: Mg2+ [Berlicki 2008]
Activators (+) in Ovis aries: epicatechin (0.03 mM completely prevents inactivation of glutamine synthetase by peroxynitrite) [Goerg 2007]
Inhibitors (-) in Ovis aries: ADP [Rowe 1985]; GDP (weak) [Rowe 1985]; peroxynitrite (0.005 mM, activity is decreased by about 25%) [Goerg 2007]; (1R,3R)-1-amino-3-(hydroxy(methyl)phosphoryl)cyclohexanecarboxylic acid [Berlicki 2008]; (2S)-2-amino-4-(hydroxyamino)butanoic acid [Berlicki 2008]; (R)-methionine sulfoximine phosphate (weak inhibition compared to the S-enantiomer) [Berlicki 2008]; (S)-methionine sulfoximine phosphate (irreversible, reaction mechanism with required phosphorylation of the inhibitor molecule in the same way as substrate L-glutamate is phosphorylated) [Berlicki 2008]; 2-amino-2-ethyl-4-[hydroxy(methyl)phosphoryl]butanoic acid [Berlicki 2008]; 2-amino-4-[(phosphonomethyl)sulfonyl]butanoic acid [Berlicki 2008]; 2-amino-4-[hydroxy(phosphonomethyl)phosphoryl]butanoic acid [Berlicki 2008]; 4-phosphonohomoserine [Berlicki 2008]; 4-phosphononorvaline [Berlicki 2008]; 4-[hydroxy(methyl)phosphoryl]isovaline [Berlicki 2008]; 5-oxo-6-phosphononorleucine [Berlicki 2008]; methionine sulfoximine [Berlicki 2008]; structure-activity relationships and inhibitor design, overview [Berlicki 2008]; Phosphinothricin (isolated from Streptomyces viridochromogenes) [Berlicki 2008]; ascorbate (little loss of activity with 2 mM ascorbate alone. Complete inactivation by co-incubation with 1 mM H2O2, 0.002 mM Fe3+, 2 mM ascorbate for 30 min) [Fernandes 2011]; Fe3+ (no loss of activity with 0.002 mM Fe3+ alone. Complete inactivation by co-incubation with 1 mM H2O2, 0.002 mM Fe3+, 2 mM ascorbate for 30 min) [Fernandes 2011]; H2O2 (1 mM, 30 min, 41% loss of activity. Complete inactivation by co-incubation with 1 mM H2O2, 0.002 mM Fe3+, 2 mM ascorbate for 30 min) [Fernandes 2011]
Ki in Ovis aries: 0.007 mM for (2S)-2-amino-4-(hydroxyamino)butanoic acid [Berlicki 2008]; 0.0252 mM for Phosphinothricin [Berlicki 2008]; 0.047 mM for 4-phosphonohomoserine [Berlicki 2008]; 0.111 mM for 2-amino-2-ethyl-4-[hydroxy(methyl)phosphoryl]butanoic acid [Berlicki 2008]; 0.125 mM for (1R,3R)-1-amino-3-(hydroxy(methyl)phosphoryl)cyclohexanecarboxylic acid [Berlicki 2008]; 0.125 mM for 4-[hydroxy(methyl)phosphoryl]isovaline [Berlicki 2008]; 0.21 mM for methionine sulfoximine [Berlicki 2008]; 0.347 mM for 4-phosphononorvaline [Berlicki 2008]; 0.66 mM for 5-oxo-6-phosphononorleucine [Berlicki 2008]; 0.75 mM for 2-amino-4-[hydroxy(phosphonomethyl)phosphoryl]butanoic acid [Berlicki 2008]; 1.4 mM for 2-amino-4-[(phosphonomethyl)sulfonyl]butanoic acid [Berlicki 2008]
KM in Ovis aries: 0.18 mM for NH4+ (Mg2+-stimulated) [Meister 1985]; 2.3 mM for ATP (ATP, Mg2+-stimulated) [Meister 1985]
Source tissue in Ovis aries: brain [Rowe 1985, Meister 1985, Goerg 2007, Berlicki 2008, Fernandes 2011]
Subunits in Ovis aries: decamer [Berlicki 2008]
Names used in Ovis aries: Glutamine synthetase [Goerg 2007, Berlicki 2008]

Protein in Bradyrhizobium japonicum: studied in [Bhandari 1986, Marsolier 1995, Vincent 1997, Masalkar 2010]; isozyme GS2 [Berlicki 2008]
Reaction and mechanism in Bradyrhizobium japonicum: ATP + L-glutamate + NH3 = ADP + phosphate + L-glutamine (reaction mechanism) [Berlicki 2008]
Natural substrates and products in Bradyrhizobium japonicum: ATP + L-glutamate + NH3 -> ADP + phosphate + L-glutamine [Berlicki 2008]
Substrates and products in Bradyrhizobium japonicum: ATP + L-Glu + NH4+ -> ADP + phosphate + L-Gln [Bhandari 1986, Marsolier 1995, Vincent 1997]; ATP + L-glutamate + NH3 -> ADP + phosphate + L-glutamine (NH3 in form of NH4Cl) [Bhandari 1986]; Gln + hydroxylamine + ADP -> gamma-Glutamylhydroxamate + NH4+ + ? [Bhandari 1986]; ATP + L-glutamate + NH3 -> ADP + phosphate + L-glutamine (a two-step reaction with phosphorylation of L-glutamate by ATP to give gamma-glutamyl phosphate followed by addition of ammonia and release of phosphate resulting in L-glutamine, phosphate and ADP) [Berlicki 2008]; structure-activity relationship, overview [Berlicki 2008]
Cofactors in Bradyrhizobium japonicum: ATP [Berlicki 2008]
Metals and ions in Bradyrhizobium japonicum: Mg2+ [Berlicki 2008]
Inhibitors (-) in Bradyrhizobium japonicum: Ala [Bhandari 1986]; ATP (biosynthetic reaction) [Bhandari 1986]; CTP (biosynthetic reaction) [Bhandari 1986]; Gly [Bhandari 1986]; ITP (biosynthetic reaction) [Bhandari 1986]; L-Glu (competitive versus L-Gln and non-competitive versus hydroxylamine; gamma-glutamyl transferase activity) [Bhandari 1986]; NH4Cl (glutamyl transferase reaction, competitive versus L-Gln and non-competitive versus hydroxylamine) [Bhandari 1986]; Ser [Bhandari 1986]; UTP (biosynthetic reaction) [Bhandari 1986]; (2S)-2-amino-4-(hydroxyamino)butanoic acid [Berlicki 2008]; structure-activity relationships and inhibitor design, overview [Berlicki 2008]; Phosphinothricin (isolated from Streptomyces viridochromogenes) [Berlicki 2008]
Ki in Bradyrhizobium japonicum: 0.008 mM for Phosphinothricin (isozyme GS2) [Berlicki 2008]; 0.021 mM for (2S)-2-amino-4-(hydroxyamino)butanoic acid [Berlicki 2008]
KM in Bradyrhizobium japonicum: 2.8 mM for NH4Cl (second value 8.9 mM, biphasic plot) [Bhandari 1986]; 3.3 mM for hydroxylamine [Bhandari 1986]; 11.1 mM for L-Gln (glutamyl transferase reaction) [Bhandari 1986]; 12.6 mM for L-Gln (biosynthetic reaction) [Bhandari 1986]; 14.3 mM for ATP [Bhandari 1986]
Localisation in Bradyrhizobium japonicum: cytosol [Marsolier 1995, Vincent 1997, Masalkar 2010]
Source tissue in Bradyrhizobium japonicum: bacteroid (of root nodules) [Bhandari 1986]; root nodule [Marsolier 1995]
Subunits in Bradyrhizobium japonicum: dodecamer (12 * 63000, SDS-PAGE) [Bhandari 1986]; decamer [Berlicki 2008]; x * 40000, SDS-PAGE, x * 38759, calculated [Masalkar 2010]
Molecular weight in Bradyrhizobium japonicum: 63000 Da (12 * 63000, SDS-PAGE) [Bhandari 1986]; 760000 Da (gel filtration) [Bhandari 1986]; 38759 Da (x * 40000, SDS-PAGE, x * 38759, calculated) [Masalkar 2010]; 40000 Da (x * 40000, SDS-PAGE, x * 38759, calculated) [Masalkar 2010]
Cloning in Bradyrhizobium japonicum: overexpression in Lotus corniculatus plants [Vincent 1997]
Purification in Bradyrhizobium japonicum: isoenzyme I [Bhandari 1986]; from nodule extract [Masalkar 2010]
Names used in Bradyrhizobium japonicum: Glutamine synthetase [Berlicki 2008]

References:
[Bhandari 1986] Bhandari, B.; Nicholas, D.J.D. Properties of glutamine synthetase of bacteroids from root nodules of Glycine max (1986), Plant Sci., 44, 89-96.
[Rowe 1985] Rowe, W.B. Glutamine synthetase from muscle (1985), Methods Enzymol., 113, 199-212.
[Meister 1985] Meister, A. Glutamine synthetase from mammalian tissues (1985), Methods Enzymol., 113, 185-199.
[Marsolier 1995] Marsolier, M.C.; Debrosses, G.; Hirel, B. Identification of several soybean cytosolic glutamine synthetase transcripts highly or specifically expressed in nodules: expression studies using one of the corresponding genes in transgenic Lotus corniculatus (1995), Plant Mol. Biol., 27, 1-15.
[Bennett 1990] Bennett, M.; Cullimore, J. Expression of three plant glutamine synthetase cDNA in Escherichia coli. Formation of catalytically active isoenzymes, and complementation of a glnA mutant (1990), Eur. J. Biochem., 193, 319-324.
[Vincent 1997] Vincent, R.; Fraisier, V.; Chaillou, S.; Limami, M.A.; Deleens, E.; Phillipson, B.; Douat, C.; Boutin, J.P.; Hirel, B. Overexpression of a soybean gene encoding cytosolic glutamine synthetase in shoots of transgenic Lotus corniculatus L. plants triggers changes in ammonium assimilation and plant development (1997), Planta, 201, 424-433.
[Clemente 1999a] Clemente, M.T.; Marquez, A.J. Functional importance of Asp56 from the alpha-polypeptide of Phaseolus vulgaris glutamine synthetase: An essential residue for transferase but not for biosynthetic enzyme activity (1999), Eur. J. Biochem., 264, 453-460.
[Clemente 1999b] Clemente, M.T.; Marquez, A.J. Site-directed mutagenesis of Glu-297 from the alpha-polypeptide of Phaseolus vulgaris glutamine synthetase alters kinetic and structural properties and confers resistance to L-methionine sulfoximine (1999), Plant Mol. Biol., 40, 835-845.
[Ishiyama 2004b] Ishiyama, K.; Inoue, E.; Tabuchi, M.; Yamaya, T.; Takahashi, H. Biochemical background and compartmentalized functions of cytosolic glutamine synthetase for active ammonium assimilation in rice roots (2004), Plant Cell Physiol., 45, 1640-1647.
[Goerg 2007] Goerg, B.; Qvartskhava, N.; Voss, P.; Grune, T.; Haeussinger, D.; Schliess, F. Reversible inhibition of mammalian glutamine synthetase by tyrosine nitration (2007), FEBS Lett., 581, 84-90.
[Llorca 2006] Llorca, O.; Betti, M.; Gonzalez, J.M.; Valencia, A.; Marquez, A.J.; Valpuesta, J.M. The three-dimensional structure of an eukaryotic glutamine synthetase: functional implications of its oligomeric structure (2006), J. Struct. Biol., 156, 469-479.
[Berlicki 2008] Berlicki, L. Inhibitors of glutamine synthetase and their potential application in medicine (2008), Mini Rev. Med. Chem., 8, 869-878.
[Masalkar 2010] Masalkar, P.; Wallace, I.S.; Hwang, J.H.; Roberts, D.M. Interaction of cytosolic glutamine synthetase of soybean root nodules with the C-terminal domain of the symbiosome membrane nodulin 26 aquaglyceroporin (2010), J. Biol. Chem., 285, 23880-23888.
[Fernandes 2011] Fernandes, S.P.; Dringen, R.; Lawen, A.; Robinson, S.R. Inactivation of astrocytic glutamine synthetase by hydrogen peroxide requires iron (2011), Neurosci. Lett., 490, 27-30.
[Kusano 2011] Kusano, M.; Tabuchi, M.; Fukushima, A.; Funayama, K.; Diaz, C.; Kobayashi, M.; Hayashi, N.; Tsuchiya, Y.; Takahashi, H.; Kamata, A.; Yamaya, T.; Saito, K. Metabolomics data reveal a crucial role of cytosolic glutamine synthetase 1;1 in coordinating metabolic balance in rice (2011), Plant J., 66, 456-466.
[Kim 2012] Kim, J.N.; Cann, I.K.; Mackie, R.I. Purification, characterization, and expression of multiple glutamine synthetases from Prevotella ruminicola 23 (2012), J. Bacteriol., 194, 176-184.
[Funayama 2013] Funayama, K.; Kojima, S.; Tabuchi-Kobayashi, M.; Sawa, Y.; Nakayama, Y.; Hayakawa, T.; Yamaya, T. Cytosolic glutamine synthetase1;2 is responsible for the primary assimilation of ammonium in rice roots (2013), Plant Cell Physiol., 54, 934-943.
[Singh 2013] Singh, K.K.; Ghosh, S. Regulation of glutamine synthetase isoforms in two differentially drought-tolerant rice (Oryza sativa L.) cultivars under water deficit conditions (2013), Plant Cell Rep., 32, 183-193.